Gene cluster studied by experiment.
Organism: Acinetobacter baumannii
Genome: MK399425.1, 27-29927
Loci: wzc- wzb- wza- gna+ wzx+ gtr75+ gtr76+ wzy+ gtr25+ gtr5+ itrA2+ gaIU+ ugd+ gpi+ gen1+ pgt1+ pgm- 
Evidence: NMR, sequence homology analysis
PMID: 31421354

Genes in order:

mviN, 28-1569 (+): transporter, TC 2.A.66.4.5
fklB, 1615-2310 (-)
fkpA, 2360-3082 (-)
wzc, 3275-5473 (-): transporter, TC 8.A.3.3.3
wzb, 5495-5923 (-)
wza, 5925-7025 (-): transporter, TC 1.B.18.3.1
gna, 7230-8507 (+)
wzx, 8510-9799 (+)
gtr75, 9799-10746 (+): CAZyme, GT2_Glycos_transf_2 + GT2
gtr76, 10896-11879 (+): CAZyme, GT2_Glycos_transf_2 + GT2
wzy, 11983-12951 (+)
gtr25, 12965-13999 (+): CAZyme, GT4
gtr5, 14006-14833 (+): CAZyme, GT2_Glycos_transf_2 + GT2
itrA3, 14834-15466 (+): transporter, TC 9.B.18.1.2
galU, 15491-16366 (+)
ugd, 16482-17744 (+)
gpi, 17741-19411 (+)
gne1, 19404-20423 (+)
pgt1, 20559-22400 (+)
Pgm, 22427-23797 (-)
LldP, 24172-25833 (+): transporter, TC 2.A.14.1.1
lldD, 25853-26605 (+): transcription factor, GntR,DBD-SUPERFAMILY + 0039384
lldP, 26602-27753 (+)
ldhD, 28197-29927 (+)

Together, these records describe capsule polysaccharide biosynthesis locus of Acinetobacter baumannii (PUL0060).